Stilbene Phytoalexin Biosynthesis

ModelSEED biochemistry holds 7 reactions in this class.

Broader classes: Stilbene Biosynthesis; Phytoalexin Biosynthesis; Phenylpropanoid Derivative Biosynthesis; Secondary Metabolite Biosynthesis

Pathways whose reactions all fall in this class (2):
- pinosylvin metabolism (3 reactions)
- resveratrol biosynthesis (4 reactions)